MNXR165421: lysyltransferase

Reaction: L-lysyl-tRNA(Lys) + a 1,2-diacyl-sn-glycero-3-phospho-(1'-sn-glycerol) = tRNA(Lys) + a 1,2-diacyl-sn-glycero-3-phospho-1'-(3'-O-L-lysyl)-sn-glycerol
Not balanced or not checked.
EC numbers: 2.3.2.3 (lysyltransferase)

The same reaction in each source database:
- Rhea 10668: L-lysyl-tRNA(Lys) + a 1,2-diacyl-sn-glycero-3-phospho-(1'-sn-glycerol) = a 1,2-diacyl-sn-glycero-3-phospho-1'-(3'-O-L-lysyl)-sn-glycerol + tRNA(Lys)
